Pathway: glycolysis
Organism: Citrobacter koseri (strain ATCC BAA-895 / CDC 4225-83 / SGSC4696)

Class: Carbohydrate degradation

Sub-pathway: D-glyceraldehyde 3-phosphate and glycerone phosphate from D-glucose
Step 2 of 4: Glucose-6-phosphate isomerase, gene pgi (CKO_03893), UniProt A8ANA6, EC 5.3.1.9
  alpha-D-glucose 6-phosphate = beta-D-fructose 6-phosphate [RHEA:11816]
  Location: Cytoplasm
  Evidence for the pathway: by sequence model
Step 3 of 4: ATP-dependent 6-phosphofructokinase, gene pfkA (CKO_03085), UniProt A8AL13, EC 2.7.1.11
  beta-D-fructose 6-phosphate + ATP = beta-D-fructose 1,6-bisphosphate + ADP + H(+) [RHEA:16109]
  Cofactors: Mg(2+)
  Regulation: Allosterically activated by ADP and other diphosphonucleosides, and allosterically inhibited by phosphoenolpyruvate.
  Location: Cytoplasm
  Evidence for the pathway: by sequence model

Sub-pathway: pyruvate from D-glyceraldehyde 3-phosphate
Step 3 of 5: 2,3-bisphosphoglycerate-dependent phosphoglycerate mutase, gene gpmA (CKO_02381), UniProt A8AJ40, EC 5.4.2.11
  (2R)-2-phosphoglycerate = (2R)-3-phosphoglycerate [RHEA:15901]
  Evidence for the pathway: by sequence model
Step 3 of 5: Probable phosphoglycerate mutase GpmB, gene gpmB (CKO_03391), UniProt A8ALW1, EC 5.4.2.-
  (2R)-2-phosphoglycerate = (2R)-3-phosphoglycerate [RHEA:15901]
  Evidence for the pathway: by sequence model
